Targeting Interleukin-2-Inducible T-cell Kinase (ITK) in T-Cell Related Diseases
Targeting Interleukin-2-Inducible T-cell Kinase (ITK) in T-Cell Related Diseases. Yiming Zhong, et al. Postdoc J. ;2(6):1-11. PMC5134889, F2

Upon TCR stimulation, TCR interacts with peptide-MHC complex presented on antigen presenting cells, leading to the activation of LCK and PI3K. Activation of LCK results in phosphorylation of the CD3 immunoreceptor tyrosine-based activation motifs (ITAMs) as well as ZAP70 and downstream adaptors LAT and SLP-76. Following PI3K activation, ITK is brought from the cytoplasm to the plasma membrane. There, ITK interacts with the activated complex of SLP-76 and LAT adaptors, leading to its phophorylation on the activation loop (Y511) by Lck. Activated ITK autophosphorylates Y180 in its SH3 domain and phosphorylates its downstream target PLCγ1. Activated PLCγ1 hydrolyzes PIP2 to produce inositol-3-phosphate (IP3) and diacylglycerol (DAG). IP3 binds to receptors on intracellular organelles and cause Ca2+ release from the intracellular store, leading to sustained Ca2+ influx and downstream activation of transcription factors including NFAT. DAG activates two signal pathways. One is mitogen activated protein kinase (MAPK) pathway which leads to the activation of extracellular signal regulated kinase (ERK) and the other one is Protein Kinase C (PKC). pathway which activates nuclear factor-kappaB (NF-κB) and c-Jun amino-terminal kinase (JNK).

Automatic matches of the figure's words to Homo sapiens gene names (unchecked): LCK, ITK, PLCG1, LAT, ZAP70
